Curated chemical-gene interactions, Comparative Toxicogenomics Database
Organism: Homo sapiens

The compound results in increased glycation of protein:
- B2M (PMID 21864514)

Effects on cell and tissue processes:
- [ochratoxin A affects regulation of cellular metabolic process] which results in increased abundance of the compound, in Kidney Tubules, Proximal, Cell Line (PMID 30559759)
- [potassium bromate affects regulation of cellular metabolic process] which results in decreased abundance of the compound, in Kidney Tubules, Proximal, Cell Line (PMID 30559759)

Compound: Ribose (MeSH D012266)
